Pyruvate fermentation to lactate in Notothenia angustata (Rockcod)

Class: Fermentation

Sub-pathway: (S)-lactate from pyruvate
Step 1 of 1: L-lactate dehydrogenase A chain, gene ldha, UniProt P69085, EC 1.1.1.27
  (S)-lactate + NAD(+) <=> pyruvate + NADH + H(+) [RHEA:23444]
  Location: Cytoplasm
  Evidence for the pathway: by similarity
